# Atumelnant
KEGG drug group DG03340

Members:
D13102  Atumelnant (USAN/INN)
D13103  Atumelnant maleate (USAN)
